Organism: Homo sapiens

Complexes listed under this subunit:
[this subunit] x6 [PDB; PDB:7tsw, PDB:7w3o]
hemoglobin complex: [this subunit], HBZ, HBD, HBE1, HBQ1, HBB, HBG1, HBG2, HBA1, HBM, NGB, AHSP [Compleat; PMID 1400360, 12066189, 10588683, 7555018, 1540659, 19740759]

Subunit: CYB5R3